# CPSF6
Organism: Homo sapiens

Complexes listed under this subunit:
CPSF6 x2, TNPO3 x2 [PDB; PDB:6gx9]
CFI complex: NUDT21, CPSF6, CPSF7 [SIGNOR, hu.MAP2]
mRNA cleavage factor complex: NUDT21, PCF11, CPSF6, CPSF7 [Compleat; PMID 11060040]
Mammalian cleavage factor I (CF Im): NUDT21 x2, CPSF6 x2 [Compleat, ComplexPortal, PDB, SPIKE, hu.MAP3; PMID 21295486, 14755292, 18445629, 20695905, 17172643; PDB:3p6y, PDB:3q2s, PDB:3mdi, PDB:3bho, PDB:2j8q, PDB:2cl3, PDB:3bap, PDB:3mdg]